An overview of the JAK/STAT signalling pathway
The role of JAK/STAT signalling in the pathogenesis, prognosis and treatment of solid tumours. S J Thomas, et al. Br J Cancer. 2015 Jul 28;113(3):365-371. PMC4522639, Figure 1

(A) An overview of the JAK/STAT signalling pathway. (1) Receptor complexes at the cell surface are associated with inactive JAK dimers, which bind close to the transmembrane region of the receptors. (2) Binding of ligand produces a conformational change in the receptor complex that changes the relative position of the JAKs, leading to phosphorylation and activation of their tyrosine kinase activity. The activated JAKs phosphorylate tyrosine residues in the cytoplasmic tails of receptors. (3) Cytoplasmic STATs bind to the phosphorylated receptors, becoming substrates for JAKs. (4) Phosphorylated STATs form dimers and accumulate in the nucleus, where they activate transcription of specific genes. (B) Schematic structure of JAK proteins. The FERM domain (4.1 protein, ezrin, radixin and moesin) mediates the interaction with receptor complexes. The SH2 domain is a protein domain that binds to phosphorylated tyrosine residues. The JH2 pseudokinase domain regulates kinase activity of the JH1 kinase domain. P marks conserved tyrosine residues in JH1 whose phosphorylation is essential for JAK activation. N and C indicate the amino terminus and carboxy terminus. (C) Schematic structure of STAT proteins. The SH2 domain binds phosphorylated tyrosines. The carboxy terminus transactivation domain is required for full transcriptional activation. P marks the conserved tyrosine residue whose phosphorylation is essential for STAT activation.

Text mining of the figure suggests these Homo sapiens genes: STAT2, TYK2, JAK2, STAT1, JAK1, JAK3, STAT3, STAT5B, STAT5A, COIL, STAT4, STAT6
